Reaction: Salmochelin-S4-Fe-III [side 1] = Salmochelin-S4-Fe-III [side 2]
Mass and charge balanced. Transport between compartments.
Compounds:
- Salmochelin-S4-Fe-III (MNXM146231; biggM:salchs4fe)

The same reaction in each source database:
- BiGG: Salmochelin-S4-Fe-III [model boundary] = Salmochelin-S4-Fe-III [extracellular]

Names: Salmochelin S4 Fe III exchange

Source identifiers: BiGG EX_salchs4fe_e
MetaNetX MNXR143069
